Pathway figure: Inflammation and Myeloid Cells in Cancer Progression and Metastasis
Paper: Inflammation and Myeloid Cells in Cancer Progression and Metastasis. Jenying Deng, et al. Front Cell Dev Biol. 2021;9:759691. PMC8814460, F1
Automatic matches of the figure's words to Homo sapiens gene names (unchecked): CCL3, CXCR2, CXCL1, CXCL2, TNF, CD80, CD86, TAM, CCL17, CCL18, CCL24, IL33, CD163, CXCL12, CD1C, CD33, MDC1, PDC
Automatic matches of the figure's words to Mus musculus gene names (unchecked): Ccl3, Ly6g, Cxcr2, Cxcl1, Cxcl2, Tnf, Cd80, Cd86, Ccl17, Ccl24, Cd163, Cxcl12, Cd33, Mdc1, Pdc

Caption: The role of myeloid cells in cancer progression through directly with cancer cells and indirectly regulated cancer immune evasion that promotes tumor growth. Cancer cells produce secretome to induced myeloid progenitor cells to form MDSCs and accumulated within the TME, which regulated TANs and TAMs switch to an anti-inflammatory status (N2 TAN and M2 TAMs). N2 TAN (PMN-MDSCs) directly induced NETs through CXCR2 pathway to promote cancer metastasis. M2 TAMs-related CXCL12, IL-1β, IL-8, VEGF, PDGF, PGE2 as well as miRNA regulated cancer angiogenesis and metastasis. In addition, both MDSCs and M2 TAMs induced Tregs generation and inhibited cytotoxic T and NK cells activity through their-related soluble factors.
